Glyoxylate cycle in Rhizobium etli (strain CIAT 652)

Class: Carbohydrate metabolism

Sub-pathway: (S)-malate from isocitrate
Step 2 of 2: Malate synthase G, gene glcB (RHECIAT_CH0000055), UniProt B3PWJ0, EC 2.3.3.9
  glyoxylate + acetyl-CoA + H2O = (S)-malate + CoA + H(+) [RHEA:18181]
  Cofactors: Mg(2+)
  Location: Cytoplasm
  Function: Involved in the glycolate utilization. Catalyzes the condensation and subsequent hydrolysis of acetyl-coenzyme A (acetyl-CoA) and glyoxylate to form malate and CoA.
  Evidence for the pathway: by sequence model
